MNXR153162: CDPglucose 4,6-hydro-lyase

Reaction: CDP-4-dehydro-6-deoxy-alpha-D-glucose (MNXM1370) + H2O (WATER) = CDP-alpha-D-glucose (MNXM731662)
Mass and charge balanced.
EC numbers: 4.2.1.45 (CDP-glucose 4,6-dehydratase)

The same reaction in each source database:
- KEGG R02426 (CDPglucose 4,6-hydro-lyase): CDP-glucose <=> CDP-4-dehydro-6-deoxy-D-glucose + H2O
- MetaCyc CDP-GLUCOSE-46-DEHYDRATASE-RXN: CDP-alpha-D-glucose => H2O + CDP-4-dehydro-6-deoxy-alpha-D-glucose
- MetaCyc CDP-GLUCOSE__45.45__DEHYDRATASE-RXN (CDP-GLUCOSE-46-DEHYDRATASE-RXN): CDP-alpha-D-glucose = H2O + CDP-4-dehydro-6-deoxy-alpha-D-glucose
- Rhea 17153: CDP-D-glucose = CDP-4-dehydro-6-deoxy-D-glucose + H2O
- ModelSEED rxn01750 (CDPglucose 4,6-hydro-lyase; CDP-glucose 4,6-dehydratase; CDP-glucose 4,6-hydro-lyase; CDP-glucose 4,6-hydro-lyase (CDP-4-dehydro-6-deoxy-D-glucose-forming); R02426; cytidine diphosphoglucose oxidoreductase): CDP-glucose = H2O + CDP-4-dehydro-6-deoxy-D-glucose
